Variant: GREM2 mutation
KEGG variant 64388v1, Homo sapiens
Type: Loss of function
Gene: GREM2  gremlin-2 precursor

Variations:
  mutations; OmimVar: 608832

Networks:
  TGFB signaling (nt06507)

Diseases:
  Tooth agenesis (H00625)

References:
  Yu M et al. Genetic analysis: Wnt and other pathways in nonsyndromic tooth agenesis. Oral Dis 25:646-651 (2019) PMID:29969831
